Canonical Wnt signal transduction pathway
Characterising the Effect of Wnt/β-Catenin Signalling on Melanocyte Development and Patterning: Insights from Zebrafish (Danio rerio). Praneeth Silva, et al. Int J Mol Sci. 2023 Jul;24(13). PMC10341937, F2

Schematic representation of the canonical Wnt signal transduction pathway. (Left) The destruction complex of Axin, APC, GSK-3β, CK1α, and β-catenin is formed when the Wnt ligands are not present in the cytosol, and β-catenin is phosphorylated by CK1α and GSK-3β. (Right) In the presence of Wnt ligands, the signalling pathway is stimulated by recruiting Dvl and Axin proteins to the cell membrane and binding to the receptors (Fzd) and co-receptors (LRP5/6) consecutively. This process allows for stabilisation of β-catenin in the cytosol and translocation into the nucleus for signal transduction

Text mining of the figure suggests these Homo sapiens genes: LRP5, LRP6, GSK3B, APC
